O,O-diethyl O-3,5,6-trichloro-2-pyridyl phosphate
Dreissena polymorpha, Comparative Toxicogenomics Database, MeSH C009618

O,O-diethyl O-3,5,6-trichloro-2-pyridyl phosphate results in decreased expression of protein:
- ACHE (PMID 16085276)

Interactions in context:
- pralidoxime inhibits the reaction [O,O-diethyl O-3,5,6-trichloro-2-pyridyl phosphate results in decreased expression of ACHE protein] (PMID 16085276)
